Pathway: L-lysine biosynthesis via DAP pathway
Organism: Streptococcus uberis (strain ATCC BAA-854 / 0140J)

Class: Amino-acid biosynthesis

Sub-pathway: (S)-tetrahydrodipicolinate from L-aspartate
Step 3 of 4: 4-hydroxy-tetrahydrodipicolinate synthase, gene dapA (SUB0938), UniProt B9DS79, EC 4.3.3.7
  L-aspartate 4-semialdehyde + pyruvate = (2S,4S)-4-hydroxy-2,3,4,5-tetrahydrodipicolinate + H2O + H(+) [RHEA:34171]
  Location: Cytoplasm
  Function: Catalyzes the condensation of (S)-aspartate-beta-semialdehyde [(S)-ASA] and pyruvate to 4-hydroxy-tetrahydrodipicolinate (HTPA).
  Evidence for the pathway: by sequence model
Step 4 of 4: 4-hydroxy-tetrahydrodipicolinate reductase, gene dapB (SUB0756), UniProt B9DRX8, EC 1.17.1.8
  (S)-2,3,4,5-tetrahydrodipicolinate + NAD(+) + H2O = (2S,4S)-4-hydroxy-2,3,4,5-tetrahydrodipicolinate + NADH + H(+) [RHEA:35323]
  (S)-2,3,4,5-tetrahydrodipicolinate + NADP(+) + H2O = (2S,4S)-4-hydroxy-2,3,4,5-tetrahydrodipicolinate + NADPH + H(+) [RHEA:35331]
  Location: Cytoplasm
  Function: Catalyzes the conversion of 4-hydroxy-tetrahydrodipicolinate (HTPA) to tetrahydrodipicolinate.
  Evidence for the pathway: by sequence model

Sub-pathway: LL-2,6-diaminopimelate from (S)-tetrahydrodipicolinate (acetylase route)
Step 1 of 3: 2,3,4,5-tetrahydropyridine-2,6-dicarboxylate N-acetyltransferase, gene dapH (SUB1699), UniProt B9DVY7, EC 2.3.1.89
  (S)-2,3,4,5-tetrahydrodipicolinate + acetyl-CoA + H2O = L-2-acetamido-6-oxoheptanedioate + CoA [RHEA:13085]
  Evidence for the pathway: by sequence model
Step 3 of 3: N-acetyldiaminopimelate deacetylase, gene SUB1698, UniProt B9DVY6, EC 3.5.1.47
  N-acetyl-(2S,6S)-2,6-diaminopimelate + H2O = (2S,6S)-2,6-diaminopimelate + acetate [RHEA:20405]
  Evidence for the pathway: by sequence model
